RHEA:25177: branched-chain alpha-keto acid dehydrogenase system

Enzyme classification: EC 1.2.1.25, branched-chain alpha-keto acid dehydrogenase system
Equation: 4-methyl-2-oxopentanoate + NAD(+) + CoA = 3-methylbutanoyl-CoA + CO2 + NADH
Left side:
- 4-methyl-2-oxopentanoate: CHEBI:17865; formula C6H9O3, charge -1; SMILES CC(C)CC(=O)C(=O)[O-]
- NAD(+) [NAD(1−)]: CHEBI:57540; formula C21H26N7O14P2, charge -1; SMILES NC(=O)c1ccc[n+]([C@@H]2O[C@H](COP(=O)([O-])OP(=O)([O-])OC[C@H]3O[C@@H](n4cnc5c(N)ncnc54)[C@H](O)[C@@H]3O)[C@@H](O)[C@H]2O)c1
- CoA [coenzyme A(4−)]: CHEBI:57287; formula C21H32N7O16P3S, charge -4; SMILES CC(C)(COP(=O)([O-])OP(=O)([O-])OC[C@H]1O[C@@H](n2cnc3c(N)ncnc32)[C@H](O)[C@@H]1OP(=O)([O-])[O-])[C@@H](O)C(=O)NCCC(=O)NCCS
Right side:
- 3-methylbutanoyl-CoA [isovaleryl-CoA(4−)]: CHEBI:57345; formula C26H40N7O17P3S, charge -4; SMILES CC(C)CC(=O)SCCNC(=O)CCNC(=O)[C@H](O)C(C)(C)COP(=O)([O-])OP(=O)([O-])OC[C@H]1O[C@@H](n2cnc3c(N)ncnc32)[C@H](O)[C@@H]1OP(=O)([O-])[O-]
- CO2 [carbon dioxide]: CHEBI:16526; formula CO2, charge 0; SMILES O=C=O
- NADH [NADH(2−)]: CHEBI:57945; formula C21H27N7O14P2, charge -2; SMILES NC(=O)C1=CN([C@@H]2O[C@H](COP(=O)([O-])OP(=O)([O-])OC[C@H]3O[C@@H](n4cnc5c(N)ncnc54)[C@H](O)[C@@H]3O)[C@@H](O)[C@H]2O)C=CC1
Reaction SMILES (left to right): CC(C)CC(=O)C(=O)[O-].NC(=O)C1=CC=C[N+]([C@@H]2O[C@H](COP(=O)([O-])OP(=O)([O-])OC[C@H]3O[C@@H](N4C=NC5=C4N=CN=C5N)[C@H](O)[C@@H]3O)[C@@H](O)[C@H]2O)=C1.CC(C)(COP(=O)([O-])OP(=O)([O-])OC[C@H]1O[C@@H](N2C=NC3=C2N=CN=C3N)[C@H](O)[C@@H]1OP(=O)([O-])[O-])[C@@H](O)C(=O)NCCC(=O)NCCS>>CC(C)CC(=O)SCCNC(=O)CCNC(=O)[C@H](O)C(C)(C)COP(=O)([O-])OP(=O)([O-])OC[C@H]1O[C@@H](N2C=NC3=C2N=CN=C3N)[C@H](O)[C@@H]1OP(=O)([O-])[O-].O=C=O.NC(=O)C1=CN([C@@H]2O[C@H](COP(=O)([O-])OP(=O)([O-])OC[C@H]3O[C@@H](N4C=NC5=C4N=CN=C5N)[C@H](O)[C@@H]3O)[C@@H](O)[C@H]2O)C=CC1
Status: approved, chemically balanced.
Cross-references: MetaCyc 2KETO-4METHYL-PENTANOATE-DEHYDROG-RXN; KEGG R01651

Literature: PMID:4308861
